icatibant
Cavia porcellus, Comparative Toxicogenomics Database, MeSH C065679

Icatibant binds to protein:
- BDKRB2 (PMID 11815382)

Interactions in context:
- icatibant binds to and results in decreased activity of BDKRB2 protein (PMID 11104833)
- icatibant inhibits the reaction [FR 190997 binds to and results in increased activity of BDKRB2 protein] (PMID 11104833)
- icatibant inhibits the reaction [KNG1 protein alternative form binds to and results in increased activity of BDKRB2 protein] (PMID 11104833)
- icatibant inhibits the reaction [[KNG1 protein results in increased activity of BDKRB2 protein] which results in increased secretion of Adenosine Triphosphate] (PMID 20135098)
